Organism: Homo sapiens

Steps, following the curated links (steps without a link are placed after those that make their inputs):

1. Cis-homodimerization of nectins
The Nectin family of Ca2+-independent cell adhesion molecules (CAMs) is comprised of four members, nectin-1, nectin-2, nectin-3, and nectin-4 (reviewed in Sakisaka et al., 2007). Each nectin first forms homophilic cis-dimers and then forms homophilic or heterophilic trans-dimers involved in cell–cell adhesion. Heterophilic trans-interactions are stronger than homophilic trans-interactions.
2 Nectin -> Nectin cis-homodimer
Takes place in: plasma membrane
Where:
  Nectin = any of PVRL1 (NECTIN1), PVRL3 (NECTIN3), PVRL4 (NECTIN4), PVRL2 (NECTIN2)
  Nectin cis-homodimer = complex of 2 Nectin
PMID: 9845526, 17942295
Next: step 2

2. Transhomodimerization of Nectins
Nectins are Ca(2+)-independent cell adhesion molecules which interact homophilically and heterophilically in trans to form cell-cell adhesions (reviewed in (Sakisaka et al., 2007; Takai et al., 2008). Each nectin first forms homo-cis-dimers and then homo- or hetero-trans-dimers through the extracellular region, causing cell–cell adhesion. The Nectin protein family is made up of four members, nectin-1, -2, -3, and -4, all of which have an extracellular region with three Ig-like loops, a single transmembrane region, and a cytoplasmic tail region.
2 Nectin cis-homodimer [plasma membrane] -> Nectin trans homodimer [cell junction]
Where:
  Nectin trans homodimer = complex of 2 Nectin cis-homodimer
PMID: 9845526, 18593353, 17942295, 10225955

3. Connection of adjacent cells through calcium-dependent trans-dimerization of cadherin
Cadherins are the major cell adhesion molecules at adherens junctions (AJs). Classical cadherins are Ca2+-dependent, homophilic adhesion molecules that link adjacent cells (Gumbiner, 2005; Halbleib and Nelson, 2006; Pokutta and Weis, 2007). The extracellular domain of classical cadherins consists of five cadherin-type repeats (called "extracellular cadherin" (EC) -domains). In the presence of Ca2+, the monomers form parallel cis-dimers resulting in a rod-like structure (Gumbiner, 2005). The cis-dimers undergo trans homophilic interactions to mediate homotypic cell-cell interactions. The cytoplasmic tails of classical cadherins interact with different proteins (primarily catenins) to regulate cell surface expression levels, linkage to the actin cytoskeleton, and cell signaling. Non-classical cadherins (Atypical cadherins, Proto-cadherins, cadherin-related proteins) have a variable number of cadherin-type repeats, do not associate with catenins, and are not associated with AJs (Halbleib and Nelson, 2006).
2 Classic Cadherin [plasma membrane] + 2 Ca2+ [plasma membrane] -> Cadherin trans-homodimer [cell junction]
Where:
  Classic Cadherin = any of CDH1(155-882), CDH2, CDH12, CDH5, CDH10, CDH11, CDH13, CDH15, CDH18, CDH24, CDH3, CDH4, CDH6, CDH7, CDH8, CDH9, CDH17
  Cadherin trans-homodimer = complex of 2 Classic Cadherin
PMID: 16025097, 9219219, 17158740, 17539752

4. ANG binds F-actin
Angiogenin (ANG) binds to F-actin on the surface of endothelial cells. Once bound, ANG is endocytosed and translocated to the nucleus where it stimulates ribosomal RNA syntheses which induce vascularisation of normal and malignant tissues (Dickson et al. 2009). Defects in ANG can cause amyotrophic lateral sclerosis 9 (ALS9; MIM:611895), a fatal progressive neurodegenerative disorder characterised by the preferential loss of motor neurons in the brain stem, motor cortex and spinal cord, resulting in paralysis and respiratory failure between 3 to 5 years of onset of symptoms (Padhi et al. 2014).
F-actin [plasma membrane] + ANG [extracellular region] -> F-actin:ANG [plasma membrane]
Where:
  F-actin:ANG = complex of F-actin, ANG
PMID: 25372031, 19354288

5. Interaction of Afadin with F-actin
Afadin serves as a linker of the actin cytoskeleton to the plasma membrane at cell-to-cell Adherens Junctions (Mandai et al., 1997).
F-actin + Afadin (AFDN) -> Afadin:F-actin
Takes place in: cytosol
Where:
  Afadin:F-actin = complex of F-actin, Afadin (AFDN)
PMID: 9334353

6. Interaction of Nectins with Afadin
Nectins are immunoglobulin-like cell adhesion molecules comprising a family of four members, nectin 1 - 4 (Takai and Nakanishi, 2003). In contrast to classical cadherins which interact only homophilically, nectins undergo trans-homophilic and trans-heterophilic interactions with nectins and nectin-like molecules (Takai et al., 2008b). Nectins cooperate with cadherins in regulating the formation of adherens junctions (AJs) and the strength of cell-cell adhesion. Nectins are linked to the underlying actin cytoskeleton through their interaction with the actin-binding protein Afadin (Takai et al., 2008a). Nectin-based cell–cell adhesions contribute to formation of many types of cell-cell junctions including AJs, tight junctions, and synaptic junctions.
Nectin [plasma membrane] + Afadin (AFDN) [cytosol] -> Nectin:afadin [plasma membrane]
Where:
  Nectin:afadin = complex of Nectin, Afadin (AFDN)
PMID: 12456712, 10225955, 18648374

7. Transhomodimerization of Nectin-like (Necl) proteins
The nectin-like (Necl) family comprises five members, called Necl-1 to -5. Necl have an overall organization like that of nectins with three Ig-like domains, a transmembrane region and a cytoplasmic domain. Necls have a greater variety of functions than nectins and are ubiquitously expressed. In contrast to nectins, Necls do not interact with afadin. Transhomodimerization has been described for Necl-1, -2 and -3 but not for Necl-4 and -5. (Sakisaka et al., 2007; Sakisaka and Takai, 2004; Takai et al., 2008).
2 Necl-1/Necl-2/Necl-3 homodimer [plasma membrane] -> Necl-1/Necl-2/Necl-3 trans homodimer [cell junction]
Where:
  Necl-1/Necl-2/Necl-3 homodimer = any of Necl-1 dimer, Necl-2 dimer, Necl-3 dimer
  Necl-1 dimer = complex of 2 CADM3
  Necl-2 dimer = complex of 2 CADM1
  Necl-3 dimer = complex of 2 CADM2
  Necl-1/Necl-2/Necl-3 trans homodimer = complex of 2 Necl-1/Necl-2/Necl-3 homodimer
PMID: 12050160, 17942295, 16467305, 18648374, 17967169, 15363801

8. Interaction of cadherin with Beta/gamma catenin, alpha catenin and p120 catenin
The cytoplasmic tails of classical cadherins form a multiprotein complex with alpha-catenin, beta/gamma-catenins and p120 catenin (p120ctn) (Gumbiner, 2005). Beta-catenin and p120ctn directly interact with the cadherin molecule through highly conserved regions in the membrane-distal and membrane-proximal domains, respectively, of the cadherin. The interactions with beta-catenin and p120ctn regulate cadherin localization at cell-cell contacts as well as its adhesive activity (Halbleib and Nelson, 2006). The association of beta-catenin and alpha-catenin probably serves to link the cadherin-catenin complex to the F-actin cytoskeleton through the protein ELPIN (Abe and Takeichi, 2008). Independently of its association with the cadherin-catenin complex, alpha-catenin also regulates the bundling and growth of actin filaments at sites of cell-cell contact formation (Drees et al., 2005; Weis and Nelson, 2006).
Beta-catenin/gamma catenin + CTNND1 + Classic Cadherin + CTNNA1 -> Cadherin:Catenin complex
Takes place in: plasma membrane
Where:
  Beta-catenin/gamma catenin = any of beta-catenin, JUP
  beta-catenin = any of CTNNB1
  Cadherin:Catenin complex = complex of CTNND1, Beta-catenin/gamma catenin, Classic Cadherin, CTNNA1
PMID: 16325583, 17005550, 7806582, 18093941, 16025097, 17158740

Participating genes (sub-pathways included) (236): 6881, 7999, 9093, ADAM19, ADAM33, ADRM1, AFDN, AGO1, AGO2, AGO3, AGO4, AMOT, ANG, ANGPTL4, ANK3, ARHGAP32, ARHGEF4, ARID1A, BANP, BHLHE22, BIRC2, CADM1, CADM2, CADM3, CANX, CBLL1, CDC42, CDH1, CDH10, CDH11, CDH12, CDH13, CDH15, CDH17, CDH18, CDH19, CDH2, CDH24, CDH3, CDH4, CDH5, CDH6, CDH7, CDH8, CDH9, CSNK2A1, CSNK2A2, CSNK2A3, CSNK2B, CTBP1, CTBP2, CTNNA1, CTNNB1, CTNND1, CTSB, CTSL, CTSS, DAD1, DDOST, DNM2, DNTTIP1, DOCK1, EED, ELMO1, EPS15, EZH2, FARP2, FOXA2, FOXF1, FOXJ2, FOXP2, FOXQ1, FURIN, FYN, GANAB, H2AB1, H2AC14, H2AC18, H2AC20, H2AC4, H2AC6, H2AC7, H2AJ, H2AX, H2AZ2, H2BC1, H2BC11, H2BC12, H2BC12L, H2BC13, H2BC14, H2BC15, H2BC17, H2BC21, H2BC26, H2BC3, H2BC4, H2BC5, H2BC9, H3-3A, H3C1, H3C15, H4C1, HACE1, HDAC1, HDAC2, HEYL, HOXC8, IL6, IL6R, IL6ST, ILF3, JAK1, JAK2, JUP, KDM1A, KLF4, KLF9, KMT5A, MAPK1, MAPK3, MCRIP1, MDM2, MIR10B, MIR200C, MIR451A, MIR9-1, MIR9-2, MIR9-3, MOGS, MOV10, MPHOSPH8, MTBP, MYC, MYCN, NECTIN1, NECTIN2, NECTIN3, NECTIN4, NFKB1, OST4, OSTC, PCSK6, PCSK7, PIP5K1C, PKM, POMT1, POMT2, PRDM8, PRKCSH, PSMA1, PSMA2, PSMA3, PSMA4, PSMA5, PSMA6, PSMA7, PSMB1, PSMB2, PSMB3, PSMB4, PSMB5, PSMB6, PSMB7, PSMC1, PSMC2, PSMC3, PSMC4, PSMC5, PSMC6, PSMD1, PSMD11, PSMD12, PSMD13, PSMD14, PSMD2, PSMD3, PSMD6, PSMD7, PSMD8, PVR, RAC1, RACK1, RB1, RBBP4, RBBP7, RELA, RNF19B, RPN1, RPN2, RPS27A, SEC11A, SEC11C, SEM1, SIRT1, SMARCA4, SNAI1, SNAI2, SOX10, SP1, SPCS1, SPCS2, SPCS3, SRC, STAT3, STRAP, STT3A, SUZ12, TCF12, TCF3, TFAP2A, TGIF2, TIAM1, TLE1, TMEM258, TNRC6A, TNRC6B, TNRC6C, TRAF7, TWIST1, TWIST2, TYK2, UBA52, UBB, UBC, UCA1, VAV2, VCL, WT1, XIAP, ZBTB33, ZC3H12A, ZEB1, ZEB2, ZMYM2, ZNF217

Name of the pathway: Adherens junctions interactions
Reactome R-HSA-418990; GO: adherens junction organization (GO:0034332)

Part of: Cell-cell junction organization
Child pathways:
- Regulation of Homotypic Cell-Cell Adhesion
- Nectin/Necl trans heterodimerization
- Activation of STAT3 by cadherin engagement

The adherens junctions (AJ) are multiprotein complexes that promote homotypic cell adhesion in nearly all types of tissue by linking membrane and cytoskeletal components at discrete contact regions (reviewed in Hartsock & Nelson 2008; Gumbiner 2005; Ebnet, 2008). The molecular constituents of adherens junctions form adhesive units which are organized into higher order junctional adhesions that create a zipper-like seal between adjacent cells. Junctional adhesions function in epithelial cell polarization and in the coupling of cytoskeletons in adjacent cells that allow coordinated movements. During embryonic development, AJs function in specifying adhesion between cells and contribute in the sorting of different cell types. AJs also regulate cell polarity and shape, promote cell-cell communication and help mediate contact inhibition of cell growth. This module covers transdimerization events involving AJ transmembrane proteins (cadherins and nectins) (Gumbiner 2005; Ebnet 2008; Hartsock & Nelson 2008).
PMID: 18365233, 17854762, 16025097, 19081036